# TSHZ3 (teashirt zinc finger homeobox 3)

Organism: Homo sapiens
Source: CollecTRI2
Regulator class: DNA-binding transcription factor
Content: signed links from curated resources and from text mining of abstracts (ExTRI2); counts in brackets are statements of an increase or a decrease

Activated targets (8):
- LEP (leptin): ExTRI2; PMID 10554518
- FAS (Fas cell surface death receptor): ExTRI2; PMID 10554518
- ADIPOQ (adiponectin, C1Q and collagen domain containing): ExTRI2; PMID 10554518
- PPARG (peroxisome proliferator activated receptor gamma): ExTRI2; PMID 10554518
- CIDEA (cell death inducing DFFA like effector a): ExTRI2; PMID 10554518
- PAX7 (paired box 7): ExTRI2; PMID 21543328
- PPARGC1A (PPARG coactivator 1 alpha): ExTRI2; PMID 10554518
- TFAP2A (transcription factor AP-2 alpha): ExTRI2; PMID 10554518

Repressed targets (4):
- CASP4 (caspase 4): SIGNOR (0 up, 3 down); PMID 19343227
- MMP2 (matrix metallopeptidase 2): ExTRI2; PMID 28780604
- MYOCD (myocardin): ExTRI2 (0 up, 3 down); PMID 23671695, 30742666
- MYOG (myogenin): ExTRI2, NTNU Curated (0 up, 6 down); PMID 21543328
